Reaction: C80 dolichol phosphate + H2O = C80 dolichol + phosphate
Mass and charge balanced.
Compounds:
- C80 dolichol phosphate (MNXM731232; metacycM:CPD-17833), C80H131O4P, charge -2, SMILES CC(C)=CCC/C(C)=C/CC/C(C)=C/CC/C(C)=C\CC/C(C)=C\CC/C(C)=C\CC/C(C)=C\CC/C(C)=C\CC/C(C)=C\CC/C(C)=C\CC/C(C)=C\CC/C(C)=C\CC/C(C)=C\CC/C(C)=C\CC/C(C)=C\CCC(C)CCOP(=O)([O-])[O-]
- H2O (WATER; mnx:WATER), H2O, charge 0, SMILES [H]O[H]
- C80 dolichol (MNXM737448; metacycM:CPD-17840), C80H132O, charge 0, SMILES CC(C)=CCC/C(C)=C/CC/C(C)=C/CC/C(C)=C\CC/C(C)=C\CC/C(C)=C\CC/C(C)=C\CC/C(C)=C\CC/C(C)=C\CC/C(C)=C\CC/C(C)=C\CC/C(C)=C\CC/C(C)=C\CC/C(C)=C\CC/C(C)=C\CCC(C)CCO
- phosphate (MNXM9; chebi:43474), HO4P, charge -2, SMILES [H]OP(=O)([O-])[O-]

The same reaction in each source database:
- MetaCyc: a dolichyl phosphate + H2O => a dolichol + phosphate
- ModelSEED: H2O + DOLICHOLP = Phosphate + DOLICHOL

Names: dolichyl monophosphate phosphatase; DOLICHYL-PHOSPHATASE-RXN.c; Dol-P phosphatase; dolichol monophosphatase; dolichol phosphatase; dolichol phosphate phosphatase; dolichyl phosphate phosphatase; dolichyl-phosphatase; dolichyl-phosphate phosphohydrolase; polyisoprenyl phosphate phosphatase; polyprenylphosphate phosphatase
EC numbers: 3.1.3.51 (dolichyl-phosphatase)
Source identifiers: MetaCyc DOLICHYL-PHOSPHATASE-RXN, ModelSEED rxn19639
MetaNetX MNXR147120
